MNXR121622: RXN-22.c

Reaction: L-canavanine + fumarate = canavaninosuccinate
Mass and charge balanced.
Compounds:
- L-canavanine (MNXM12052; chebi:78902), C5H13N4O3, charge 1, SMILES NC(=[NH2+])NOCC[C@H]([NH3+])C(=O)[O-]
- fumarate (MNXM737340; chebi:29806), C4H2O4, charge -2, SMILES O=C([O-])/C=C/C(=O)[O-]
- canavaninosuccinate (MNXM726623; metacycM:CANAVANINOSUCCINATE), C9H15N4O7, charge -1, SMILES [NH2+]=C(NOCC[C@H]([NH3+])C(=O)[O-])NC(CC(=O)[O-])C(=O)[O-]
EC numbers: 4.3.2.1 (argininosuccinate lyase)

The same reaction in each source database:
- MetaCyc RXN-22: canavaninosuccinate => L-canavanine + fumarate
- ModelSEED rxn23778 (RXN-22.c): canavaninosuccinate = Fumarate + Canavanine
- ModelSEED rxn28264 (RXN-22.d): canavaninosuccinate = Fumarate + Canavanine
